atoh7 (ZFIN:ZDB-GENE-000926-1)
GO-CAM causal activity model. Organism: Danio rerio.

Annotated activities:
- atoh7 acts causally upstream of or within cell fate commitment [PMID 11430806]
- atoh7 acts causally upstream of or within regulation of cell cycle [PMID 11430806]
- atoh7 acts causally upstream of or within camera-type eye development [PMID 18653554]
- atoh7 acts causally upstream of or within regulation of mitotic cell cycle [PMID 29877567]
- atoh7 acts causally upstream of or within eye development [PMID 14973290]
- atoh7 acts causally upstream of or within positive regulation of neurogenesis [PMID 18653554]
- atoh7 acts causally upstream of or within swimming behavior [PMID 23781175]
- atoh7 acts causally upstream of or within pigmentation [PMID 9007256]
- atoh7 acts causally upstream of or within retina layer formation [PMID 18805097]
- atoh7 acts causally upstream of or within neural retina development [PMID 23416047]
- atoh7 acts causally upstream of or within retina development in camera-type eye [PMID 25655700]